Vmn1r227 (MGI:MGI:2159627)
Organism: Mus musculus
Type: Gene Ontology causal activity model

Annotated activities:
- Vmn1r227 acts causally upstream of or within response to pheromone [sequence similarity: PMID 11802169]
- Vmn1r227 has pheromone binding [sequence similarity: PMID 11802169]
- Vmn1r227 has pheromone receptor activity [sequence similarity: PMID 11802169]
Other statements:
- Vmn1r227 (located in plasma membrane) [sequence similarity: PMID 11802169]